Regulon: HIR3 regulon
Species: Saccharomyces cerevisiae S288C
Database: Gene Ontology annotations (SGD)
Regulator gene: S000003901, Hir3p

Repressed targets (2):
- HTB1 (S000002632), histone H2B: target of negative regulation of transcription by RNA polymerase II, mutant phenotype, during or as part of G1/S transition of mitotic cell cycle, PMID 1406694
- HTA1 (S000002633), histone H2A: target of negative regulation of transcription by RNA polymerase II, mutant phenotype, during or as part of G1/S transition of mitotic cell cycle, PMID 1406694
